Relations of Homo sapiens IRX4 in Comparative Toxicogenomics Database, through Pathway Commons
Gene-to-gene relations here were derived automatically, often by joining two papers through a shared chemical. They need not mean that one gene acts on the other.

IRX4 has its expression controlled by NOG [PMID 27188386].
IRX4 is affected by 17beta-estradiol [PMID 17404688]; 5-aza-2'-deoxycytidine [PMID 17194187]; 8'-apo-beta,psi-caroten-8'-al [PMID 17034753]; Lactic Acid [PMID 30851411]; N(alpha)-methyl-L-tryptophan [PMID 31054353]; acrolein [PMID 32699268, 32845096]; aflatoxin B1 [PMID 28458013]; aldehyde [PMID 25014914]; all-trans-retinoic acid [PMID 30416051]; alpha-pinene [PMID 32699268]; aristolochic acid A [PMID 33212167]; benzo[a]pyrene [PMID 27901495]; beta-carotene [PMID 17034753]; bis(2-ethylhexyl) phthalate [PMID 31163220]; bisphenol A [PMID 31601247]; butanal [PMID 26079696]; calcitriol [PMID 16002434]; daunorubicin [PMID 26537877, 28940058]; dorsomorphin [PMID 27188386]; doxorubicin [PMID 26537877, 28940058]; etoposide [PMID 29397400]; fonofos [PMID 22847954]; mitoxantrone [PMID 26537877, 28940058]; nickel sulfate [PMID 22714537]; ozone [PMID 32699268, 32845096].
IRX4 is affected by parathion [PMID 22847954]; pentanal [PMID 26079696]; phenylmercury acetate [PMID 26272509, 27188386]; progesterone [PMID 17404688]; propanal [PMID 26079696]; silicon dioxide [PMID 23806026, 25895662]; terbufos [PMID 22847954]; testosterone [PMID 33359661]; triclosan [PMID 30510588]; valproic acid [PMID 24383497, 26272509, 27188386, 29154799]; volatile organic compound [PMID 32699268].